Regulog: UgtR - Thermotogales
Species: Thermotogales
Database: RegPrecise 3
Biological process: Sugar utilization
Regulator family: RpiR
Regulator type: Transcription factor
Regulation mode: repressor
Genomes: Thermotoga sp. RQ2 (8 genes); Thermotoga maritima MSB8 (8 genes); Thermotoga neapolitana DSM 4359 (8 genes); Thermotoga petrophila RKU-1 (8 genes); Petrotoga mobilis SJ95 (5 genes); Thermotoga lettingae TMO (8 genes); Thermotogales bacterium TBF 19.5.1 (5 genes); Thermotoga naphthophila RKU-10 (8 genes)
Most common sites: GTAGAAAATTTTCTAT, GTAGAAAATTTTCTtT, AacGAAAATTTTCTtT, GTAGAAAATTTTCctT, GatGAAAATaTTCTtC

Regulated gene orthologs, most conserved first:
- ugtE (hypothetical sugar ABC transporter, solute-binding protein UgtE): 8 of 8 genomes (TRQ2_1583, TM1235, CTN_1337, Tpet_1534, Pmob_0074, Tlet_0089, Kole_0811, Tnap_1557)
- ugtF (hypothetical sugar ABC transporter, membrane protein UgtF): 8 of 8 genomes (TRQ2_1584, TM1234, CTN_1338, Tpet_1535, Pmob_0073, Tlet_0088, Kole_0812, Tnap_1558)
- ugtG (hypothetical sugar ABC transporter, membrane protein UgtG): 8 of 8 genomes (TRQ2_1585, TM1233, CTN_1339, Tpet_1536, Pmob_0072, Tlet_0087, Kole_0813, Tnap_1559)
- TM1229 (glycosyl transferase family 2): 8 of 8 genomes (TRQ2_1589, TM1229, CTN_1343, Tpet_1540, Pmob_0071, Tlet_0084, Kole_0814, Tnap_1563)
- ugtR (predicted sugar catabolic transcriptional regulator UgtR, RpiR family): 8 of 8 genomes (TRQ2_1590, TM1228, CTN_1344, Tpet_1541, Pmob_0070, Tlet_0083, Kole_0815, Tnap_1564)
- ugtK (hypothetical sugar ABC transporter, ATP-binding protein UgtK): 6 of 8 genomes (TRQ2_1586, TM1232, CTN_1340, Tpet_1537, Tlet_0086, Tnap_1560)
- TM1231 (alpha-mannosidase-related protein, family 38): 6 of 8 genomes (TRQ2_1587, TM1231, CTN_1341, Tpet_1538, Tlet_0085, Tnap_1561)
- TM1230 (glycosyl transferase group 1): 6 of 8 genomes (TRQ2_1588, TM1230, CTN_1342, Tpet_1539, Tlet_0082, Tnap_1562)
